Organism: Corynebacterium jeikeium (strain K411)

Sub-pathway: O-acetyl-L-homoserine from L-homoserine
Step 1 of 1: Homoserine O-acetyltransferase, gene metXA (jk1695), UniProt Q4JTI5, EC 2.3.1.31
  L-homoserine + acetyl-CoA = O-acetyl-L-homoserine + CoA [RHEA:13701]
  Location: Cytoplasm
  Function: Transfers an acetyl group from acetyl-CoA to L-homoserine, forming acetyl-L-homoserine.
  Evidence for the pathway: by sequence model

Pathway: L-methionine biosynthesis via de novo pathway (amino-acid biosynthesis) in Corynebacterium jeikeium (strain K411).
